MNXR129473: prostaglandin-F synthase

Reaction: prostaglandin F1alpha + NADP(+) = 2 H(+) + NADPH + prostaglandin D1
Mass and charge balanced.
Compounds:
- prostaglandin F1alpha (MNXM1104805; chebi:28852), C20H36O5, charge 0, SMILES CCCCC[C@H](O)/C=C/[C@@H]1[C@@H](CCCCCCC(=O)O)[C@@H](O)C[C@H]1O
- NADP(+) (MNXM5; chebi:58349), C21H25N7O17P3, charge -3, SMILES NC(=O)C1=CC=C[N+]([C@@H]2O[C@H](COP(=O)([O-])OP(=O)([O-])OC[C@H]3O[C@@H](N4C=NC5=C4N=CN=C5N)[C@H](OP(=O)([O-])[O-])[C@@H]3O)[C@@H](O)[C@H]2O)=C1
- H(+) (MNXM1; mnx:PROTON), H, charge 1, SMILES [H+]
- NADPH (MNXM738702; chebi:57783), C21H26N7O17P3, charge -4, SMILES NC(=O)C1=CN([C@@H]2O[C@H](COP(=O)([O-])OP(=O)([O-])OC[C@H]3O[C@@H](N4C=NC5=C4N=CN=C5N)[C@H](OP(=O)([O-])[O-])[C@@H]3O)[C@@H](O)[C@H]2O)C=CC1
- prostaglandin D1 (MNXM740252; chebi:79010), C20H33O5, charge -1, SMILES CCCCC[C@H](O)/C=C/[C@H]1C(=O)C[C@H](O)[C@@H]1CCCCCCC(=O)[O-]
EC numbers: 1.1.1.188 (prostaglandin-F synthase)

The same reaction in each source database:
- SABIO-RK 10139: H+ + NADPH + Prostaglandin D1 = NADP+ + Prostaglandin F1alpha
